MCM10
Organism: Homo sapiens
Identifier: Q7L590
Protein name: Protein MCM10 homolog

Regulation collected from pathway and interaction resources:
CDC7 (Cell division cycle 7-related protein kinase) acts on MCM10 [HPRD, Lit-BM-17, PhosphoPoint, SPIKE; PMID 15232106, 17145710]
CDK6 (Cyclin-dependent kinase 6) acts on MCM10 [HPRD, Lit-BM-17, PhosphoPoint, SPIKE; PMID 15232106, 16713569]
E2F1 (Transcription factor E2F1) activates MCM10 [ACSN, SPIKE; PMID 15195143, 18319725]
E2F4 (Transcription factor E2F4) inhibits MCM10 [ACSN, SPIKE; PMID 15195143, 18319725]
ATM (Serine-protein kinase ATM) acts on MCM10 [SPIKE; PMID 17525332]
CRBN+CUL4A+DDB1+RBX1 complex inhibits MCM10 [SIGNOR; PMID 22570418]
DCAF1 (DDB1- and CUL4-associated factor 1) inhibits MCM10 [SIGNOR; PMID 22570418]
CTCF (Transcriptional repressor CTCF) induces transcription of MCM10 [DoRothEA-A, HOCOMOCO, JASPAR, ORegAnno, PAZAR, DoRothEA confidence A; PMID 22951020]
E2F1 (Transcription factor E2F1) induces transcription of MCM10 [ARACNe-GTEx, PAZAR, TFactS, DoRothEA confidence A; PMID 15195143]
E2F2 (Transcription factor E2F2) induces transcription of MCM10 [ARACNe-GTEx, GEREDB, TFactS, DoRothEA confidence A; PMID 15195143]
E2F4 (Transcription factor E2F4) represses transcription of MCM10 [PAZAR, TRRUST, DoRothEA confidence A; PMID 15195143]
MYCN (N-myc proto-oncogene protein) induces transcription of MCM10 [TRRUST, DoRothEA confidence D; PMID 17826980]
hsa-miR-185 targets the mRNA of MCM10 [miRTarBase; PMID 24014023]
hsa-miR-192-5p targets the mRNA of MCM10 [miRTarBase; PMID 19074876]
Binding partners, no direction known: CALCOCO2 [HPRD, SPIKE; PMID 16189514]; CCDC85B [HPRD, SPIKE; PMID 16189514]; CCND1 [HPRD, Lit-BM-17, SPIKE; PMID 15232106, 17145710]; CCND3 [HPRD, Lit-BM-17, SPIKE; PMID 15232106, 16189514]; CDC45 [HPRD, Lit-BM-17, SPIKE; PMID 15232106, 16189514]; CDC5L [HPRD, Lit-BM-17, SPIKE; PMID 15232106, 16189514]; CDC6 [HPRD, Lit-BM-17, SPIKE; PMID 15232106, 17145710]; CDKN1A [HPRD, Lit-BM-17, SPIKE; PMID 15232106, 16189514]; CDKN2A [HPRD, Lit-BM-17, SPIKE; PMID 15232106, 17145710]; CDKN2A [HPRD, Lit-BM-17, SPIKE; PMID 15232106, 17145710]; CEP70 [HPRD, SPIKE; PMID 16189514]; CEP72 [HPRD, SPIKE; PMID 16189514]; DPPA2 [HPRD, SPIKE; PMID 16189514]; HAUS1 [HPRD, SPIKE; PMID 15232106, 16189514]; HOOK2 [HPRD, SPIKE; PMID 16189514]; IKBKG [InnateDB, Lit-BM-17; PMID 20098747]; KLHL40 [HINT, HuRI, IntAct; PMID 33961781, 32296183]; KRT15 [HPRD, SPIKE; PMID 16189514]; MCM2 [HPRD, Lit-BM-17, SPIKE; PMID 11095689, 15232106, 16189514]; MCM3 [HPRD, Lit-BM-17, SPIKE; PMID 11095689, 15232106, 16189514]; MCM6 [HINT, HPRD, IntAct, Lit-BM-17, SPIKE; PMID 26496610, 35271311, 11095689, 15232106, 16189514, 25416956, 26186194]; MCM7 [HPRD, Lit-BM-17, SPIKE; PMID 15232106, 26186194, 16189514]; NINL [HPRD, SPIKE; PMID 16189514]; ORC2 [HINT, HPRD, IntAct, Lit-BM-17, SPIKE; PMID 11095689, 15232106, 16189514]; ORC3 [HPRD, Lit-BM-17, SPIKE; PMID 15232106, 17145710]; ORC4 [HPRD, Lit-BM-17, SPIKE; PMID 15232106, 16189514]; TRIM37 [HPRD, SPIKE; PMID 16189514, 16713569]; ZBTB43 [HPRD, SPIKE; PMID 16189514]

Intercellular roles and location: intracellular